XMP biosynthesis via salvage pathway in Bacillus cereus (strain 03BB102)

Class: Purine metabolism

Sub-pathway: XMP from xanthine
Step 1 of 1: Xanthine phosphoribosyltransferase, gene xpt (BCA_1628), UniProt C1ENK3, EC 2.4.2.22
  XMP + diphosphate = xanthine + 5-phospho-alpha-D-ribose 1-diphosphate [RHEA:10800]
  Location: Cytoplasm
  Evidence for the pathway: by sequence model
